Pathway figure: Fibrotic factors in the development of DKD
Paper: Pathomechanisms of Diabetic Kidney Disease. Satyesh K. Sinha, et al. J Clin Med. 2023 Dec;12(23). PMC10707303, F5
Automatic matches of the figure's words to Homo sapiens gene names (unchecked): WT1, STAT1, ACE, MMP2

Caption: Role of fibrotic factors in the development of DKD. The diagram depicts the involvement of renal fibrosis in the development of DKD. This fibrotic process encompasses various pathways, including TGF-β, MAPK, Wnt/β-catenin, PI3K/AKT, JAK/STAT, and NOTCH signaling. Within the TGF-β signaling pathway, Smad 2/3 mediates the production of ECM. The MAPK pathway leads to an increase in signaling transduction mediated by P38MAPK, ERK1/2, and JNK, resulting in elevated collagen IV levels. The Wnt/β-catenin pathway contributes to podocyte loss and mesangial cell apoptosis through the regulation of WT-1-associated genes and the cleavage of cas-3 and PARP, respectively. The collective action of the PI3K/AKT-JAK/STAT-NOTCH signaling pathways promotes PI3K/AKT, STAT1/3, and Snail signaling, leading to the induced expression of fibronectin/collagen IV, TGF-β1, VEGF, ACE, α-SMA, MMP2/9. Ultimately, these molecules drive the process of renal fibrosis in DKD. Abbreviations: DKD: diabetic kidney disease, WT-1: Wilms tumor-1, a master regulator of gene expression in podocytes, TGF-β: transforming growth factor-beta, MAPK: mitogen-activated protein kinases, ERK1/2: extracellular signal-regulated kinase 1/2, JNK: c-Jun amino-terminal kinase, Cas-3: caspase-3, PARP: polyADP-ribose polymerase, PI3K/AKT: phosphatidylinositol-3-kinase/Ak strain transforming, STAT1/3: signal transducer and activator of transcription 1/3, JAK/STAT: Janus kinase/signal transducers and activators of transcription, Smad 2/3: suppressor of mothers against decapentaplegic 2/3, ECM: extracellular matrix, VEGF: vascular endothelial growth factor, ACE: angiotensin-converting enzyme, a-SMA: alpha smooth muscle actin, MMP2/9: matrix metalloproteinase2/9
